Pathway figure: Genetic alterations in glioblastoma signal transduction pathways (adapted from Parsons et al)
Paper: Pathway inhibition: emerging molecular targets for treating glioblastoma. Wolfgang Wick, et al. Neuro Oncol. 2011 Jun;13(6):566-579. PMC3107100, F1
Automatic matches of the figure's words to Homo sapiens gene names (unchecked): EGFR, CDKN2B, SRC, MDM2, PTEN, NF1, TP63

Caption: Genetic alterations in glioblastoma signal transduction pathways (adapted from Parsons et al). (A) Proliferation and survival signaling is altered in 88% of glioblastomas. (B) p53 signaling is altered in 87% of glioblastomas. (C) RB signaling is altered in 78% of glioblastomas. CCND2 indicates cyclin-D2; CDK indicates cyclin-dependent kinase; CDKN indicates cyclin-dependent kinase inhibitor; EGFR indicates epidermal growth factor receptor; FOXO indicates forkhead box-O; HER2 indicates human epidermal growth factor receptor-2; NF1 indicates neurofibromin; PDGFR indicates platelet-derived growth factor receptor; PI3K indicates phosphatidylinositol 3-kinase; PTEN indicates phosphatase and tensin homolog; RB1 indicates retinoblastoma protein-1; and SRC* indicates activated (phosphorylated) SRC. Figure is adapted from The Cancer Genome Atlas Research Network. Comprehensive genomic characterization defines human glioblastoma genes and core pathways. Nature 2008;455(7216):1061–1068.
